Neural graph network displaying the six signaling pathways that were detected as significantly regulated, along with the genes within these pathways that were significantly affected by mechanical loading (0
Genomic Effects of Biomechanical Loading in Adolescent Human Growth Plate Cartilage: A Pilot Study. Zhengpei Zhang, et al. Cartilage. 2024 Dec 10;NA(NA). PMC11629350, F6

Neural graph network displaying the six signaling pathways that were detected as significantly regulated, along with the genes within these pathways that were significantly affected by mechanical loading (0.4 N at 0.77 Hz, 30 seconds) in cultured human growth plate cartilage across three patients

Candidate Homo sapiens genes, from OCR of the figure and alias matching: ARSA, CACNB1, WHAMM, HEY, NCOR2, SLC2A4, AQP7, ARHGEF18
